Text mining of the figure suggests these Homo sapiens genes: AGTR1, CREB3L3, CREB1, CREB3, CREB5, CREB3L1, CREB3L2, CREB3L4, CREM, ATF1, ATF2, RASA1, SYNGAP1, MIR132, MIR212, PTEN, CCL2

Caption: Schematic diagram shows the role of miR-132/212 in Ang II-induced VSMC dysfunction. Ang II signaling through AT1R activates CREB (Ser-133 phosphorylation) and increases levels of miR-132 and miR-212 cluster. Increased levels of miR-132 inhibit the expression of PTEN via targeting its 3′-UTRs. PTEN inhibition increases key proinflammatory gene MCP-1. On the other hand, down-regulation of RASA1, an inhibitor of Ras/Raf/MAPK pathway, leads to activation of CREB, a key regulator of VSMC dysfunction. CREB activation can also promote a positive feedback mechanism by further increasing miR-132 and miR-212 levels.
Paper: Small RNA Sequencing Reveals MicroRNAs That Modulate Angiotensin II Effects in Vascular Smooth Muscle Cells. Wen Jin, et al. J Biol Chem. 2012 May 4;287(19):15672-15683. PMC3346099, F8
Pathway figure: Schematic diagram shows the role of miR-132/212 in Ang II-induced VSMC dysfunction
